SynGO synapse annotation of Map1a
GO-CAM causal activity model. Organism: Rattus norvegicus.
Rationale: Figure 1: Selective interaction between Cav2.2 (CACNA1B) and LC2 (MAP1A light chain 2). Figure 2: LC2 colocalizes with Cav2.2 at presynaptic terminals. Figure 4, 5: Cav2.2-LC2 interaction is important for presynaptic surface retention of Cav2.2. Figure 6: Interference of the LC2-Cav2.2 interaction leads to reduced Ca2+-transients at presynaptic boutons. Figure 7: LC2 knockdown reduces the density of active presynaptic boutons. authors conclude: "The treatments of neurons with Latrunculin A to disrupt actin filaments resulted in reduced density of surface Cav2.2-positive boutons. Furthermore, LC2NT, a LC2 truncated mutant lacking the actin-binding domain, could not rescue Cav2.2 surface expression after suppressing LC2 expression with RNAi. Because actin filaments are major cytomatric components at the presynaptic boutons, these observations suggest a mechanism by which LC2 provides anchoring of surface Cav2.2 to the actin cytoskeleton, thus contributing to presynaptic function.". Experimental description: M&M: "Preparation of crude synaptosomes and synaptosomal fractions. Rat brain synaptosomes and fractionation were prepared as described previously (Leenders et al., 2004)." siRNA "To design the siRNA duplex, three sequences unique to MAP1A HC and LC2 were selected from the open reading frame of rat MAP1A (NM_030995). siRNA1 corresponds to a HC coding sequence (nt3827-3847), siRNA2 and siRNA3 were against the LC2 coding sequences (nt8496-8512) and (nt8746-8766), respectively." Antibody 'Rabbit polyclonal anti-LC2 antibody was raised against the His-tagged N-terminal half of LC2"
Gene products: Map1a

Annotated activities:
1. structural constituent of presynapse, enabled by Map1a [PMID 18971475]
   occurs in: hippocampal formation [PMID 18971475]
2. structural constituent of presynapse, enabled by Map1a [PMID 18971475]
   occurs in: glutamatergic synapse (part of cerebral cortex) [PMID 18971475]